# ZYX
Organism: Homo sapiens
Identifier: Q15942
Protein name: Zyxin

Regulation collected from pathway and interaction resources:
- CDK1 (Cyclin-dependent kinase 1) activates ZYX [NetworKIN, PhosphoNetworks, SIGNOR, Wang; PMID 17570479, 10831611]
- HIPK3 (Homeodomain-interacting protein kinase 3) acts on ZYX [HPRD, PhosphoPoint, SPIKE; PMID 15231748, 16713569]
- LATS1 (Serine/threonine-protein kinase LATS1) activates ZYX [HPRD, IntAct, Lit-BM-17, PhosphoNetworks, PhosphoPoint, SPIKE, Wang; PMID 10831611, 16713569]
- AKT1 (RAC-alpha serine/threonine-protein kinase) inhibits ZYX [HPRD, PhosphoSite, SIGNOR, iPTMnet, phosphoELM; PMID 17572661]
- GSK3B (Glycogen synthase kinase-3 beta) activates ZYX [NetworKIN, PhosphoNetworks, Wang; PMID 17570479]
- WNK1 (Serine/threonine-protein kinase WNK1) activates ZYX [PhosphoNetworks, SPIKE, Wang; PMID 20936779]
- Signalling regulators without a cited paper, each activates ZYX: ARAF, AURKB, BMP2K, CDK18, CDK5, CDK6, CDK7, CHEK2, CLK4, CSNK1G2, DMPK, DYRK1B, DYRK4, EPHA3, GRK5, MAPK10, MAPKAPK5, NEK2, NEK3, NEK9, PIM2, PRKAA2, PRKACA, RAF1, RPS6KA1, RPS6KA2, RPS6KA4, SIK1, STK4, TESK2, TGFBR2, TNNI3K, UHMK1, ULK3, WEE1 [PhosphoNetworks, Wang]; BTK, BUB1, CAMKK1, CDH1, CLK2, CTNNA1, CTNNB1, CTNND1, F2, FGFR2, FGFR4, FGR, FYN, JUP, LCK, MAP2K7, PRKCA, PRKCI, PRKCZ, PTK2, PTK2B, SYK, TNK2, TRIB3, TYK2 [Wang]
- Signalling regulators without a cited paper, each acts on ZYX: CDK2 [HPRD, PhosphoSite, iPTMnet, phosphoELM]
- CTNNB1 (Catenin beta-1) induces transcription of ZYX [TFactS; PMID 16132617]
- SMAD3 (SMAD family member 3) induces transcription of ZYX [ExTRI, NTNU.Curated; PMID 22778267]
- hsa-miR-16 targets the mRNA of ZYX [miRTarBase; PMID 21360639]
- Phosphorylation at Ser142 by AKT1 [HPRD, PhosphoSite, SIGNOR, phosphoELM; PMID 17572661]
- Phosphorylation at Ser303 by CDK2 [HPRD, PhosphoSite, phosphoELM]
- Phosphorylation at Thr306 by CDK2 [HPRD, PhosphoSite]
- Phosphorylation at Ser308 by CDK2 [HPRD, PhosphoSite, phosphoELM]
- Binding partners, no direction known: ACTB [Adhesome, KEGG, Wang; PMID 10592173]; ACTN1 [Adhesome, BioGRID, Cui2007, HINT, HPRD, Lit-BM-17, SPIKE, Wang; PMID 10224105, 10592173, 11423549, 1541635, 16713569]; ACTN4 [KEGG, Wang]; ATXN1 [HPRD, SPIKE; PMID 16713569]; BCAR1 [Adhesome, Wang; PMID 11782456]; BSPRY [HINT, HPRD; PMID 10978534, 11423549]; CASS4 [HuRI, IntAct; PMID 31413325, 32296183]; CSRP1 [Adhesome, Wang; PMID 1469049, 9560318]; ENAH [Adhesome, ELM, HINT, HPRD, IntAct, LMPID, Lit-BM-17, SPIKE, Wang; PMID 10801818, 12672821, 10338211, 33961781, 35271311, 16713569]; EVL [HINT, HuRI, IntAct; PMID 33961781, 32296183]; FN1 [Lit-BM-17, Wang; PMID 19738201]; IMP3 [HuRI, IntAct; PMID 25416956, 29892012, 31515488, 32296183]; LASP1 [Adhesome, HINT, HPRD, LMPID, Lit-BM-17, Wang; PMID 15004028, 22665060]; NEBL [HINT, HPRD, LMPID, Lit-BM-17, SPIKE; PMID 11423549, 15004028, 16713569]; NEDD9 [Adhesome, HPRD, Wang; PMID 11782456]; RPH3AL [HPRD, SPIKE; PMID 9367993, 16713569]; RTN4IP1 [HuRI, IntAct; PMID 29892012, 31515488, 32296183]; SREBF2 [SPIKE; PMID 20936779]; TES [Adhesome, HPRD, Wang; PMID 12571287, 12695497]; TUFT1 [HINT, IntAct; PMID 33961781, 29892012, 31515488]; VAV1 [Adhesome, HPRD, SPIKE, Wang; PMID 8622875, 16713569]; VAV3 [Adhesome, HPRD, SPIKE, Wang; PMID 8622875, 16713569]

Intercellular roles and location: adhesion, cell adhesion, intracellular, intracellular intercellular related, matrix adhesion, plasma membrane